Pathway figure: Nicotiana benthamiana as a Production Platform for Artemisinin Precursors
Paper: Nicotiana benthamiana as a Production Platform for Artemisinin Precursors. Teun W. J. M. van Herpen, et al. PLoS One. 2010;5(12):e14222. PMC2997059, F1
Possible Homo sapiens genes, matched automatically to the figure's text: MSX2, APP, AAAS, AAA1, PPOX, FDPS, FES, HMGA1, ALDH1A1, FER

Caption: Genes relevant for this study have been indicated. ADS: amorpha-4,11-diene synthase; Aldh1: aldehyde dehydrogenase 1; CYP71AV1: amorpha-4,11-diene monooxygenase; DBR2: Artemisinic aldehyde double-bond reductase; FPS: farnesyl diphosphate synthase; HMGR: 3-hydroxy-3-methylglutaryl-CoA reductase; FPP: farnesyl diphosphate; AAOH: artemisinic alcohol; AAA: artemisinic aldehyde; AA: artemisinic acid; DHAAA: dihydro-artemisinic aldehyde; DHAA: dihydro-artemisinic acid.
